EPOR
Organism: Homo sapiens

Complexes listed under this subunit:
- EPOR x4, Q5NV67 x4 [PDB; PDB:4y5x]
- EPO-EPOR complex: EPO, EPOR x2 [CORUM, Compleat, PDB, SPIKE, hu.MAP2; PMID 9774108; PDB:1eer, PDB:1cn4]
- EPOR receptor complex: EPOR x2 [CORUM, PDB; PMID 8662530; PDB:1ebp, PDB:1ern, PDB:4y5y, PDB:6mol, PDB:4y5v, PDB:6moe, PDB:1eba, PDB:6moh]